Ligand: H2-T24
Organism: Mus musculus

Receptors in cell-cell communication lists:
- Cd8a (T-cell surface glycoprotein CD8 alpha chain): listed by CellChatDB v2; MHC-I signalling; cell-cell contact; KEGG: mmu04514
- Cd8b1: listed by CellChatDB v2; MHC-I signalling; cell-cell contact; KEGG: mmu04514